Organism: Saccharomyces cerevisiae S288C
Source: Saccharomyces Genome Database

Activated targets (2):
- GAL10 (YBR019C), bifunctional UDP-glucose 4-epimerase/aldose 1-epimerase: chromatin immunoprecipitation-qPCR
- GAL1 (YBR020W), galactokinase: chromatin immunoprecipitation-qPCR

Regulator: BYE1
Regulator gene: YKL005C, Bye1p
